Ubiquinone biosynthesis in Aspergillus niger (strain ATCC MYA-4892 / CBS 513.88 / FGSC A1513)

Class: Cofactor biosynthesis

Member: Ubiquinone biosynthesis protein coq4, mitochondrial, gene coq4, UniProt A5ABP2, EC 4.1.1.130
  a 4-hydroxy-3-methoxy-5-(all-trans-polyprenyl)benzoate + H(+) = a 2-methoxy-6-(all-trans-polyprenyl)phenol + CO2 [RHEA:81179]
  Cofactors: Zn(2+)
  Location: Mitochondrion inner membrane; Peripheral membrane protein; Matrix side
  Function: Lyase that catalyzes the C1-decarboxylation of 4-hydroxy-3-methoxy-5-(all-trans-polyprenyl)benzoic acid into 2-methoxy-6-(all-trans-polyprenyl)phenol during ubiquinone biosynthesis.
  Evidence for the pathway: by sequence model
